dichloroisoproterenol
Rattus norvegicus, Comparative Toxicogenomics Database, MeSH C084581

Effects on cell and tissue processes:
- dichloroisoproterenol inhibits the reaction [Norepinephrine results in increased lipid catabolic process] (PMID 2252613)
- dichloroisoproterenol results in decreased regulation of heart rate, in Heart (PMID 6113292)
- dichloroisoproterenol results in increased regulation of heart rate, in Heart (PMID 6113292)
